PHC1: innate immunity interactions
Curated in InnateDB. Organism: Homo sapiens.

EED physically associates with PHC1 (physical association). anti bait coimmunoprecipitation, epithelial cell, prostate gland, PMID 24457600